Curated chemical-gene interactions, Comparative Toxicogenomics Database
Organism: Rattus norvegicus

Effects on cell and tissue processes:
- [the compound analog results in increased positive regulation of peptidyl-threonine phosphorylation] which results in increased AMP-activated protein kinase activity, in Liver, Hepatocytes, Cells, Cultured (PMID 31974165)
- [Caffeine results in increased AMP catabolic process] which results in increased hydrolysis of the compound, in Kidney (PMID 37865952)
- [cyhalothrin results in increased AMP catabolic process] which results in increased hydrolysis of the compound, in Blood Platelets, Cell Membrane, Extracellular Space (PMID 31421116)
- [cyhalothrin results in increased AMP catabolic process] which results in increased hydrolysis of the compound, in Liver, Cell Membrane, Extracellular Space (PMID 31421116)
- Haloperidol inhibits the reaction [[potassium bromate results in increased AMP catabolic process] which results in increased hydrolysis of the compound], in Kidney (PMID 37865952)
- naringin inhibits the reaction [[Caffeine results in increased AMP catabolic process] which results in increased hydrolysis of the compound], in Kidney (PMID 37865952)
- naringin inhibits the reaction [[[potassium bromate co-treated with Caffeine] results in increased AMP catabolic process] which results in increased hydrolysis of the compound], in Kidney (PMID 37865952)
- naringin inhibits the reaction [[potassium bromate results in increased AMP catabolic process] which results in increased hydrolysis of the compound], in Kidney (PMID 37865952)
- [[potassium bromate co-treated with Caffeine] results in increased AMP catabolic process] which results in increased hydrolysis of the compound, in Kidney (PMID 37865952)
- [potassium bromate results in increased AMP catabolic process] which results in increased hydrolysis of the compound, in Kidney (PMID 37865952)
- [Clomipramine affects the reaction [[Glutamic Acid co-treated with malic acid] affects AMP metabolic process]] which results in increased abundance of the compound, in Liver, Mitochondria (PMID 37217012)
- [Clomipramine affects the reaction [Succinic Acid affects AMP metabolic process]] which results in increased abundance of the compound, in Liver, Mitochondria (PMID 37217012)
- [colistinmethanesulfonic acid affects AMP metabolic process] which affects the abundance of the compound, in Liver (PMID 35189178)
- honokiol inhibits the reaction [[Thioacetamide affects AMP metabolic process] which results in decreased abundance of the compound], in Hippocampus, Mitochondria (PMID 33522075)
- [Thioacetamide affects AMP metabolic process] which results in decreased abundance of the compound, in Hippocampus, Mitochondria (PMID 33522075)
- the compound analog inhibits the reaction [[Glucose co-treated with S 4048] results in increased glucose 6-phosphate metabolic process], in Liver, Hepatocytes, Cells, Cultured (PMID 31974165)
- the compound analog inhibits the reaction [[[Glucose co-treated with S 4048] results in increased glucose 6-phosphate metabolic process] which results in increased abundance of Glucose-6-Phosphate], in Liver, Hepatocytes, Cells, Cultured (PMID 31974165)
- the compound analog inhibits the reaction [Glucose results in increased glucose 6-phosphate metabolic process], in Liver, Hepatocytes, Cells, Cultured (PMID 31974165)
- the compound analog inhibits the reaction [[Glucose results in increased glucose 6-phosphate metabolic process] which results in increased abundance of Glucose-6-Phosphate], in Liver, Hepatocytes, Cells, Cultured (PMID 31974165)
- the compound analog results in increased glucose 6-phosphate metabolic process, in Liver, Hepatocytes, Cells, Cultured (PMID 31974165)
- [the compound analog results in increased glucose 6-phosphate metabolic process] which results in decreased abundance of Glucose-6-Phosphate, in Liver, Hepatocytes, Cells, Cultured (PMID 31974165)
- the compound analog promotes the reaction [[Dihydroxyacetone co-treated with S 4048] results in increased glucose metabolic process], in Liver, Hepatocytes, Cells, Cultured (PMID 31974165)
- the compound analog promotes the reaction [[[Dihydroxyacetone co-treated with S 4048] results in increased glucose metabolic process] which results in increased abundance of Glucose], in Liver, Hepatocytes, Cells, Cultured (PMID 31974165)
- the compound analog promotes the reaction [[[Dihydroxyacetone co-treated with S 4048] results in increased glucose metabolic process] which results in increased abundance of Glucose-6-Phosphate], in Liver, Hepatocytes, Cells, Cultured (PMID 31974165)
- the compound analog inhibits the reaction [[Glucose co-treated with S 4048] results in increased glyceraldehyde-3-phosphate metabolic process], in Liver, Hepatocytes, Cells, Cultured (PMID 31974165)
- the compound analog inhibits the reaction [[[Glucose co-treated with S 4048] results in increased glyceraldehyde-3-phosphate metabolic process] which results in increased abundance of Glyceraldehyde 3-Phosphate metabolite], in Liver, Hepatocytes, Cells, Cultured (PMID 31974165)
- [Pentobarbital results in increased abundance of the compound] which results in increased glycogen catabolic process, in Hepatocytes (PMID 2998199)
- [Pentobarbital results in increased abundance of the compound] which results in increased glycolytic process, in Hepatocytes (PMID 2998199)
- 4-nonylphenol promotes the reaction [[the compound results in increased positive regulation of protein serine/threonine kinase activity] which results in increased negative regulation of TOR signaling], in Sertoli Cells (PMID 28041982)
- [the compound results in increased positive regulation of protein serine/threonine kinase activity] which results in increased negative regulation of TOR signaling, in Sertoli Cells (PMID 28041982)
- dorsomorphin inhibits the reaction [4-nonylphenol promotes the reaction [the compound results in increased negative regulation of TOR signaling]], in Sertoli Cells, Cells, Cultured (PMID 28041982)
- dorsomorphin inhibits the reaction [4-nonylphenol promotes the reaction [the compound results in increased positive regulation of autophagosome assembly]], in Sertoli Cells, Cells, Cultured (PMID 28041982)
- the compound analog results in increased positive regulation of peptidyl-threonine phosphorylation, in Liver, Hepatocytes, Cells, Cultured (PMID 31974165)
- 4-nonylphenol promotes the reaction [the compound results in increased positive regulation of protein serine/threonine kinase activity], in Sertoli Cells (PMID 28041982)
- the compound results in increased positive regulation of protein serine/threonine kinase activity, in Hypothalamus (PMID 24491314)
- the compound results in increased positive regulation of protein serine/threonine kinase activity, in Sertoli Cells (PMID 28041982)
- the compound results in increased positive regulation of protein serine/threonine kinase activity, in Fetus, Brain (PMID 28070105)
- AICA ribonucleotide promotes the reaction [4-nonylphenol promotes the reaction [the compound results in increased positive regulation of protein serine/threonine kinase activity]], in Sertoli Cells, Cells, Cultured (PMID 28041982)
- Allopurinol inhibits the reaction [Fructose promotes the reaction [the compound results in increased positive regulation of protein serine/threonine kinase activity]], in Hypothalamus (PMID 24491314)
- dorsomorphin inhibits the reaction [4-nonylphenol promotes the reaction [the compound results in increased positive regulation of protein serine/threonine kinase activity]], in Sertoli Cells, Cells, Cultured (PMID 28041982)
- dorsomorphin inhibits the reaction [the compound results in increased positive regulation of protein serine/threonine kinase activity], in Sertoli Cells, Cells, Cultured (PMID 28041982)
- Fructose promotes the reaction [the compound results in increased positive regulation of protein serine/threonine kinase activity], in Hypothalamus (PMID 24491314)
- PRKAA1 protein promotes the reaction [4-nonylphenol promotes the reaction [the compound results in increased positive regulation of protein serine/threonine kinase activity]], in Sertoli Cells, Cells, Cultured (PMID 28041982)
- Quercetin inhibits the reaction [Fructose promotes the reaction [the compound results in increased positive regulation of protein serine/threonine kinase activity]], in Hypothalamus (PMID 24491314)
- Tetrachlorodibenzodioxin promotes the reaction [the compound results in increased positive regulation of protein serine/threonine kinase activity], in Fetus, Brain (PMID 28070105)
- Thioctic Acid inhibits the reaction [Tetrachlorodibenzodioxin promotes the reaction [the compound results in increased positive regulation of protein serine/threonine kinase activity]], in Fetus, Brain (PMID 28070105)
- [Scopolamine results in decreased positive regulation of P-type sodium:potassium-exchanging transporter activity] which results in decreased hydrolysis of the compound, in Brain (PMID 27450719)
- [Plant Extracts results in decreased purine ribonucleotide catabolic process] which results in decreased hydrolysis of the compound, in Brain (PMID 27450719)
- [Scopolamine results in decreased purine ribonucleotide catabolic process] which results in decreased hydrolysis of the compound, in Brain (PMID 27450719)
- the compound results in increased vasoconstriction, in Renal Artery (PMID 537246)

Compound: Adenosine Monophosphate (MeSH D000249)
